3-hydroxyisobutyrate dehydrogenase (mmsB, PA3569)

Organism: Pseudomonas aeruginosa PAO1
Location: Cytoplasmic
General function: isoleucine catabolic process, leucine catabolic process, carbon utilization, cellular catabolic process, pentose-phosphate shunt, oxidation-reduction process, valine metabolic process
Specific function: glyceraldehyde-3-phosphate dehydrogenase (NAD+) (phosphorylating) activity, phosphogluconate dehydrogenase (decarboxylating) activity, 3-hydroxyisobutyrate dehydrogenase activity, NAD binding, oxidoreductase activity, oxidoreductase activity, acting on the CH-OH group of donors, NAD or NADP as acceptor, coenzyme binding

Gene Ontology
Function: glyceraldehyde-3-phosphate dehydrogenase (NAD+) (phosphorylating) activity; phosphogluconate dehydrogenase (decarboxylating) activity; 3-hydroxyisobutyrate dehydrogenase activity; NAD binding; oxidoreductase activity; oxidoreductase activity, acting on the CH-OH group of donors, NAD or NADP as acceptor; coenzyme binding
Process: isoleucine catabolic process; leucine catabolic process; carbon utilization; cellular catabolic process; pentose-phosphate shunt; oxidation-reduction process; valine metabolic process